One subsystem of iEK1008, a genome-scale metabolic model of Mycobacterium tuberculosis H37Rv: 1 reaction and 3 genes.

reaction | equation | compartment | EC | gene rule | PMID
Propionyl-CoA carboxylase | ATP + Bicarbonate + Propanoyl-CoA → ADP + H+ + (S)-Methylmalonyl-CoA + Phosphate | cytosol | 6.4.1.3 | accA3 [Rv3285] and accD5 [Rv3280] and accE5 [Rv3281] | -

Genes: accA3, accD5, accE5

Subsystem: Propanoate metabolism